# The Light-sensitive Supramolecular Anion Channel (L-SMAC) Family (TC 1.D.140)

Transporter Classification Database family. Class 1: Channels/Pores; subclass 1.D: Non-Ribosomally Synthesized Channels.

The Light-sensitive Supramolecular Anion Channel (L-SMAC) Family The design of synthetic supramolecular ion transporters that can be precisely controlled by external signals, in particular, by bio-compatible wavelengths of visible light, is key for achieving spatio-temporal control over function. Kerckhoffs and Langton 2020 reported two-colour responsive molecular photo-switches that act as supramolecular transmembrane anion carriers. Reversible switching of the photo-switch within the lipid bilayer membrane could be achieved using biocompatible visible wavelengths of light, such that temporal control over transmembrane anion transport is achieved through alternating irradiation with red and blue light (Kerckhoffs and Langton 2020).